# UV DNA damage recognition complex DBB1-DBB2
Organism: Mus musculus
Complex Portal accession: CPX-1122
Also called: UV-DDB
Assembly: Heterodimer

Mediates the initial detection of UV light-induced cyclobutane pyrimidine photodimers as part of the nucleotide excision repair (NER) process. Performs a 3D search mechanism, examining sites on DNA in discrete steps before binding as long-lived, non-motile dimers at sites of damage. The complex then constitutively associates with Cullin4A or 4B and Rbx1 to form an E3 ligase (CPX-650/CPX-651).

Properties: The complex exists as a monomer (composed of Ddb1-Ddb2 heterodimer), binding to DNA promotes the dimerization of the complex ([Ddb1-Ddb2]2) which can then simultaneously bind to two DNA molecules. The UV lesion is held by the WD40 domain of Ddb2. Interblade loops of the WD repeat region mediate most of the interaction with DNA, inserting a hairpin into the minor groove, causing unwinding of the DNA around the lesion and extruding the photodimer into a binding pocket. This kinks the duplex by approximately 40 degrees and separates the damaged and undamaged strands.

Gene Ontology: damaged DNA binding (GO:0003684); UV-damage excision repair (GO:0070914); nucleus (GO:0005634)

Components:
Ddb1 (DNA damage-binding protein 1, UniProt Q3U1J4), 1 copy
Ddb2 (DNA damage-binding protein 2, UniProt Q99J79), 1 copy

Evidence: biological system reconstruction evidence based on orthology evidence used in manual assertion (ECO:0005544)
References: PMID 19109893, PMID 22822215, PMID 19966799